MNXR192561: 1-acylglycerophosphocholine O-acyltransferase

Reaction: 2-Lysophosphatidylcholines (MNXM1108005) + (12R)-hydroxy-(9Z)-octadecenoyl-CoA (MNXM147608) = a 1-acyl-2-[(R)-12-hydroxyoleoyl]-sn-glycero-3-phosphocholine (MNXM3778) + CoA (MNXM727276)
Not balanced or not checked.
Compounds:
- 2-Lysophosphatidylcholines (MNXM1108005; seedM:cpd21879), C9H19NO7P*, charge 0, SMILES [*]C(=O)OC[C@@H](O)COP(=O)([O-])OCC[N+](C)(C)C
- (12R)-hydroxy-(9Z)-octadecenoyl-CoA (MNXM147608; chebi:139559), C39H64N7O18P3S, charge -4, SMILES CCCCCC[C@@H](O)C/C=C\CCCCCCCC(=O)SCCNC(=O)CCNC(=O)[C@H](O)C(C)(C)COP(=O)([O-])OP(=O)([O-])OC[C@H]1O[C@@H](N2C=NC3=C2N=CN=C3N)[C@H](O)[C@@H]1OP(=O)([O-])[O-]
- a 1-acyl-2-[(R)-12-hydroxyoleoyl]-sn-glycero-3-phosphocholine (MNXM3778; chebi:86048), C27H51NO9P*, charge 0, SMILES [*]C(=O)OC[C@H](COP(=O)([O-])OCC[N+](C)(C)C)OC(=O)CCCCCCC/C=C\C[C@H](O)CCCCCC
- CoA (MNXM727276; chebi:57287), C21H32N7O16P3S, charge -4, SMILES CC(C)(COP(=O)([O-])OP(=O)([O-])OC[C@H]1O[C@@H](N2C=NC3=C2N=CN=C3N)[C@H](O)[C@@H]1OP(=O)([O-])[O-])[C@@H](O)C(=O)NCCC(=O)NCCS
EC numbers: 2.3.1.23 (1-acylglycerophosphocholine O-acyltransferase)

The same reaction in each source database:
- ModelSEED rxn40704: 2-Lysophosphatidylcholines + 12-hydroxy-9-octadecenoyl-CoA = CoA + 1-ACYL-2-S-12-HYDROXYOLEOYL-SN-GLYCE
